MNXR118609: reaction in the MetaNetX namespace

Reaction: pulcherriminic acid + 2 Fe(3+) = pulcherrimin
Mass and charge balanced.
Compounds:
- pulcherriminic acid (MNXM108321; chebi:77663), C12H18N2O4, charge -2, SMILES CC(C)CC1=C([O-])[N+]([O-])=C(CC(C)C)C([O-])=[N+]1[O-]
- Fe(3+) (MNXM1370984; chebi:29034), Fe, charge 3, SMILES [Fe+3]
- pulcherrimin (MNXM726605; metacycM:CPD-15212), C12H18Fe2N2O4, charge 4, SMILES CC(C)CC1=C2O[Fe+]O[N+]2=C(CC(C)C)C2=[N+]1O[Fe+]O2

The same reaction in each source database:
- MetaCyc RXN-14311: pulcherriminic acid + 2 Fe3+ => pulcherrimin
- ModelSEED rxn47438: 2 Fe+3 + Pulcherriminic acid = pulcherrimin
